Relations of Homo sapiens TTPA in Comparative Toxicogenomics Database, through Pathway Commons
Pathway Commons computed the links between genes from records about chemicals. Many just mean that two genes share a chemical or a treatment in the cited papers.

TTPA changes the state of ALB [PMID 10896705, 15300460, 19566498, 23348005]; CASP3 [PMID 10896705, 15300460, 19566498, 35511042]; CASP9 [PMID 10896705, 15300460, 19566498, 35511042]; CXCL8 [PMID 10896705, 15300460, 16715183, 19566498]; PTK2 [PMID 10896705, 15300460, 15566391, 16054126, 19566498]; TNF [PMID 10896705, 15300460, 19566498, 22841563]; VEGFA [PMID 10896705, 15300460, 19566498, 20015448].
TTPA controls production of Vitamin E [PMID 10896705, 15300460, 19566498].
TTPA is affected by 17beta-estradiol [PMID 20106945, 32145629]; BKM120 [PMID 36139627]; CGP 52608 [PMID 28238834]; N(alpha)-methyl-L-tryptophan [PMID 31054353]; N-Nitrosopyrrolidine [PMID 32234424]; O-methyleugenol [PMID 32234424]; aflatoxin B1 [PMID 20106945, 27153756]; benzo[a]pyrene [PMID 27901495, 32234424]; bis(2-ethylhexyl) phthalate [PMID 31163220]; cyclosporin A [PMID 19770486, 20106945, 27989131]; dicrotophos [PMID 28302478]; doxorubicin [PMID 16404146]; methylparaben [PMID 31745603]; nickel sulfate [PMID 22714537]; paracetamol [PMID 18346771, 21420995, 29067470]; perfluorononanoic acid [PMID 32588087]; perfluorooctane-1-sulfonic acid [PMID 27153767]; phenobarbital [PMID 35881160]; sodium arsenite [PMID 29301061, 29361514, 37682722]; sotorasib [PMID 36139627]; sulforaphane [PMID 31838189]; trametinib [PMID 36139627]; tris(2-butoxyethyl) phosphate [PMID 29024780]; urethane [PMID 28818685]; valproic acid [PMID 29154799, 29501571].
TTPA is in a complex with RORA.